An enzyme class
Reactions measured:
- H2O2 + 2 Reduced glutathione <-> 2 H2O + Oxidized glutathione
- 2 Reduced glutathione + Cumene hydroperoxide <-> H2O + Oxidized glutathione + 2-Phenyl-2-propanol
- Reduced glutathione + t-Butylhydroperoxide <-> H2O + Oxidized glutathione + t-Butanol
- 2 Reduced glutathione + 5-Hydroperoxy-6-trans-8,11,14-cis-eicosatetraenoate <-> H2O + Oxidized glutathione + 5-Hydroxyeicosatetraenoate
- 2 Reduced glutathione + 15-Hydroperoxy-prostaglandin E2 <-> H2O + Oxidized glutathione + Prostaglandin E2

EC 1.11.1.9, glutathione peroxidase (SABIO-RK enzyme)
Other names: glutathione:hydrogen-peroxide oxidoreductase; GSH peroxidase; selenium-glutathione peroxidase; reduced glutathione peroxidase
Class: Oxidoreductases > Acting on a peroxide as acceptor (peroxidases) > Peroxidase